Candidate Homo sapiens genes, from OCR of the figure and alias matching: LTBR, IL1B, RELB, VCAM1, ICAM1, GLYCAM1, RXRA, IRF3

Caption: IKK/NF-κB signaling pathways. The classical pathway is activated by a variety of inflammatory signals, resulting in coordinate expression of multiple inflammatory and innate immune genes. The alternative pathway is strictly dependent on IKKα homodimers and is activated by lymphotoxin β receptor (LTβR), B cell–activating factor belonging to the TNF family (BAFF), and CD40 ligand (CD40L). The alternative pathway plays a central role in the expression of genes involved in development and maintenance of secondary lymphoid organs. BLC, B lymphocyte chemoattractant; ELC, Epstein-Barr virus–induced molecule 1 ligand CC chemokine; MCP-1, monocyte chemoattractant protein-1; MIP-1α, macrophage inflammatory protein-1α; PLA2, phospholipase A2; SDF-1, stromal cell–derived factor-1α; SLC, secondary lymphoid tissue chemokine.
Paper: IKK/NF-κB signaling: balancing life and death – a new approach to cancer therapy. Jun-Li Luo, et al. J Clin Invest. 2005 Oct 1;115(10):2625-2632. PMC1236696, F1
Pathway figure: IKK/NFKB signaling pathways
